A KEGG ortholog group

## Reactions catalysed
  ATP + Shikimate <=> ADP + Shikimate 3-phosphate (R02412)

## Pathways
  Phenylalanine, tyrosine and tryptophan biosynthesis (map00400)
  Metabolic pathways (map01100)
  Biosynthesis of secondary metabolites (map01110)
  Biosynthesis of amino acids (map01230)

## Modules
  Shikimate pathway, phosphoenolpyruvate + erythrose-4P => chorismate (M00022)

## Functional classification
  Enzymes > 2. Transferases > 2.7  Transferring phosphorus-containing groups > 2.7.1  Phosphotransferases with an alcohol group as acceptor > 2.7.1.71  this ortholog

This ortholog is shikimate kinase.
KEGG ortholog K00891
Symbol: aroK, aroL
EC: 2.7.1.71

## Genes in model organisms
  Arabidopsis thaliana (thale cress): SK1, SK2
  Escherichia coli K-12 MG1655: aroL, aroK
  Bacillus subtilis subsp. subtilis 168: aroK
  Oryza sativa japonica (Japanese rice): OsSK1, OsJ_16353, OsSK2
  Mycobacterium tuberculosis H37Rv: aroK
  Pseudomonas aeruginosa PAO1: aroK
  Synechocystis sp. PCC 6803: aroK

## Cross-references
  COG: COG0703
  GO: 0004765

## References
  Millar G et al. The cloning and expression of the aroL gene from Escherichia coli K12. Purification and complete amino acid sequence of shikimate kinase II, the aroL-gene product. Biochem J 237:427-37 (1986) PMID:3026317
  Lobner-Olesen A and Marinus MG. Identification of the gene (aroK) encoding shikimic acid kinase I of Escherichia coli. J Bacteriol 174:525-9 (1992) PMID:1309529
  Oliveira JS et al. Cloning and overexpression in soluble form of functional shikimate kinase and 5-enolpyruvylshikimate 3-phosphate synthase enzymes from Mycobacterium tuberculosis. Protein Expr Purif 22:430-5 (2001) doi:10.1006/prep.2001.1457
